TCF7L1 (Homo sapiens): relations recorded in Comparative Toxicogenomics Database
This database curates links between chemicals and genes. Its gene-to-gene pairs are inferred by rule, often only because both genes are linked to the same chemical, so the cited papers may not show a direct effect.

TCF7L1 has its expression controlled by INS [PMID 28628672]; NOG [PMID 27188386]; WNT1 [PMID 30171970].
TCF7L1 has its state changed by AQP7 [PMID 11972053, 32406909]; AQP9 [PMID 11972053, 19341753, 32406909]; AS3MT [PMID 28537708, 32406909]; CTSL [PMID 23968587, 32406909]; GSTO1 [PMID 16930657, 32406909]; PNP [PMID 12928150, 19248796, 32406909]; SLCO1B1 [PMID 16479312, 32406909].
TCF7L1 is affected by 17beta-estradiol [PMID 31614463]; 3-isobutyl-1-methyl-7H-xanthine [PMID 28628672]; 4,4'-sulfonyldiphenol [PMID 28628672, 31601247]; Aflatoxin B2 alpha [PMID 30157460]; Arsenic Trioxide [PMID 29633893]; Enterolactone [PMID 19167446]; N(alpha)-methyl-L-tryptophan [PMID 31054353]; Nor-9-carboxy-delta9-THC [PMID 30521419]; Resveratrol [PMID 19167446]; Vitamin E [PMID 19244175]; aflatoxin B1 [PMID 30157460]; arsenite(3-) [PMID 32406909]; benzo[a]pyrene [PMID 27901495, 30157460]; benzo[a]pyrene diol epoxide I [PMID 20382639]; bisphenol A [PMID 31601247]; cadmium atom [PMID 35301059]; calcitriol [PMID 16002434]; carbamazepine [PMID 25979313]; cisplatin [PMID 27392435]; coumestrol [PMID 19167446]; cyclosporin A [PMID 27989131]; dexamethasone [PMID 28628672]; dicrotophos [PMID 28302478]; dorsomorphin [PMID 27188386]; entinostat [PMID 26272509, 27188386].
TCF7L1 is affected by formaldehyde [PMID 20655997]; fulvestrant [PMID 31601247]; indometacin [PMID 28628672]; malathion [PMID 37047231]; methylmercury chloride [PMID 28001369]; nickel atom [PMID 24768652, 25583101]; nickel sulfate [PMID 22714537]; paracetamol [PMID 22230336, 26690555]; paraquat; penconazole [PMID 23811263]; silicon dioxide [PMID 25895662]; sulforaphane [PMID 31838189]; sunitinib [PMID 31533062]; thimerosal [PMID 27188386]; urethane [PMID 28818685]; valproic acid [PMID 19101580, 25979313].
TCF7L1 is in a complex with G3BP1.